One subsystem of Staphylococcus aureus N315 (BioModels MODEL2007150001), a genome-scale metabolic model of Staphylococcus aureus: 2 reactions.
The model assigns no subsystems; reactions are grouped by the KEGG pathway of their KEGG reaction, so a group may be only a fragment of its pathway.

1. rxn11619, EC 1.3.5.5
   all-trans-Phytoene ⇌ all-trans-Phytofluene + Hydrogen  (cytosol)
   KEGG R04786

2. zeta-Carotene, hydrogen-donor:oxygen oxidoreductase, EC 1.3.5.6, 1.3.99.26, 1.3.99.28, 1.3.99.30
   all-trans-zeta-Carotene ⇌ all-trans-Neurosporene + Hydrogen  (cytosol)
   KEGG R04798

Subsystem: Carotenoid biosynthesis